# References for The Tris-Urea Anion Transporter (TUAT) Family (TC 2.B.27)

Olivari, M., R. Montis, S.N. Berry, L.E. Karagiannidis, S.J. Coles, P.N. Horton, L.K. Mapp, P.A. Gale, and C. Caltagirone. (2016). Tris-ureas as transmembrane anion transporters. Dalton Trans. [Epub: Ahead of Print]